Members of one enzyme class:

- transketolase. D-sedoheptulose 7-phosphate + D-glyceraldehyde 3-phosphate = aldehydo-D-ribose 5-phosphate + D-xylulose 5-phosphate
- transaldolase. D-sedoheptulose 7-phosphate + D-glyceraldehyde 3-phosphate = D-erythrose 4-phosphate + beta-D-fructose 6-phosphate
- formaldehyde transketolase. D-xylulose 5-phosphate + formaldehyde = dihydroxyacetone + D-glyceraldehyde 3-phosphate
- acetoin--ribose-5-phosphate transaldolase. aldehydo-D-ribose 5-phosphate + acetoin = 1-deoxy-D-altro-heptulose 7-phosphate + acetaldehyde
- 2-hydroxy-3-oxoadipate synthase. glyoxylate + 2-oxoglutarate + H(+) = 2-hydroxy-3-oxoadipate + CO2
- acetolactate synthase. 2 pyruvate + H(+) = (2S)-2-acetolactate + CO2
- 1-deoxy-D-xylulose-5-phosphate synthase. D-glyceraldehyde 3-phosphate + pyruvate + H(+) = 1-deoxy-D-xylulose 5-phosphate + CO2
- fluorothreonine transaldolase. fluoroacetaldehyde + L-threonine = 4-fluoro-L-threonine + acetaldehyde
- 2-succinyl-5-enolpyruvyl-6-hydroxy-3-cyclohexene-1-carboxylic-acid synthase. isochorismate + 2-oxoglutarate + H(+) = 5-enolpyruvoyl-6-hydroxy-2-succinyl-cyclohex-3-ene-1-carboxylate + CO2
- 2-amino-3,7-dideoxy-D-threo-hept-6-ulosonate synthase. 1-deoxy-D-threo-hexo-2,5-diulose 6-phosphate + L-aspartate 4-semialdehyde = 2,3-dioxopropyl phosphate + 2-amino-2,3,7-trideoxy-D-lyxo-hept-6-ulosonate
- 6-deoxy-5-ketofructose 1-phosphate synthase. (1) beta-D-fructose 1,6-bisphosphate + methylglyoxal = 1-deoxy-D-threo-hexo-2,5-diulose 6-phosphate + D-glyceraldehyde 3-phosphate. (2) beta-D-fructose 1-phosphate + methylglyoxal = 1-deoxy-D-threo-hexo-2,5-diulose 6-phosphate + D-glyceraldehyde
- 3-acetyloctanal synthase. (2E)-octenal + pyruvate + H(+) = (S)-3-acetyloctanal + CO2
- apulose-4-phosphate transketolase. apulose 4-phosphate + D-glyceraldehyde 3-phosphate = D-xylulose 5-phosphate + dihydroxyacetone phosphate
- 6-deoxy-6-sulfo-D-fructose transaldolase. 6-deoxy-6-sulfo-D-fructose + D-glyceraldehyde 3-phosphate = D-fructose 6-phosphate + (2S)-3-sulfolactaldehyde
- 6-deoxy-6-sulfo-D-fructose transketolase. (1) 6-deoxy-6-sulfo-D-fructose + D-glyceraldehyde 3-phosphate = 4-deoxy-4-sulfo-D-erythrose + D-xylulose 5-phosphate. (2) 4-deoxy-4-sulfo-D-erythrulose + D-glyceraldehyde 3-phosphate = sulfoacetaldehyde + D-xylulose 5-phosphate

These make up enzyme class EC 2.2.1.-: Transferases > Transferring aldehyde or ketonic groups > Transketolases and transaldolases.
